Enzymatic pathway for the synthesis of N-acetylgalactosamine, the major carbohydrate portion of the cyst wall
Biology of Giardia lamblia. Rodney D. Adam. Clin Microbiol Rev. 2001 Jul;14(3):447-475. PMC88984, F11

Enzymatic pathway for the synthesis of N-acetylgalactosamine, the major carbohydrate portion of the cyst wall. Activities for all these enzymes have been shown in reference () in a mixture of vegetative and encysting trophozoites, and a proposed pathway was presented. The enzymes are labeled as follows: 1, glucosamine-6-phosphate-isomerase (, , ); 2, glucosamine-6-phosphate N-acetylase; 3, phosphoacetylglucosamine mutase; 4, UDP-N-acetylglucosamine pyrophosphorylase (, ); 5, UDP-N-acetylglucosamine 4′ epimerase.
